ARHGEF38 (Homo sapiens): relations recorded in Comparative Toxicogenomics Database

ARHGEF38 is affected by 4,4'-sulfonyldiphenol [PMID 30616060]; benzo[a]pyrene [PMID 27901495]; bisphenol A [PMID 31601247]; bisphenol F [PMID 31601247]; cadmium atom [PMID 35301059]; fulvestrant [PMID 31601247]; perfluorohexanesulfonic acid [PMID 25812627]; perfluorononanoic acid [PMID 25812627]; sodium arsenite [PMID 29361514, 34032870, 37682722].